VPS37D: pathway-derived functional interactions
Reactome functional interaction network. Organism: Homo sapiens.

- VPS37D acts on [activation, catalysis, same complex, shared input] RPS27A, UBA52, UBB, UBC.
- VPS37D acts on [activation] ARL13B, CETN1, CFTR, HBB, HDAC6, HSPA8, IFT88, PARK7, PCNT, PLIN2, PLIN3, PPIA, RNASE1.
- VPS37D is functionally linked, without direction, to [same complex, same reaction, shared input] CHMP2A, CHMP2B, CHMP3, CHMP4A, CHMP4B, CHMP4C, CHMP6, CHMP7, VPS4A.
- VPS37D is functionally linked, without direction, to [same complex, same reaction] CHMP1A.
- VPS37D is functionally linked, without direction, to [same complex, shared input] CHMP5, NEDD4L, PDCD6IP, SNF8, VPS25, VPS36, VPS4B, VTA1.
- VPS37D is functionally linked, without direction, to [same complex] MVB12A, MVB12B, TSG101, UBAP1, VPS28.
- VPS37D is functionally linked, without direction, to [shared input] HGS, STAM, STAM2.